The Cysteine Protease Binding Protein-8 (CPBP8) Family (TC 9.B.3)

Transporter Classification Database family. Class 9: Incompletely Characterized Transport Systems; subclass 9.B: Putative transport proteins.

Phagocytes in eukaryotes are involved in the degradation of ingested bacteria in phagosomes. In Entamoeba histolytica, the intestinal protozoan parasite that causes amoebiasis, phagocytosis plays a role in nutrient acquisition and evasion from the host defense systems. Furukawa et al. (2012) identified and characterized a putative receptor/carrier for the transport of hydrolases to phagosomes. The receptor, in the cysteine protease binding protein family 8 (CPBP8), is localized to lysosomes and mediates transport of lysozymes and β-hexosaminidase α-subunits to phagosomes when the amoeba ingest mammalian cells or the Gram-positive bacillus, Clostridium perfringens. The binding of CPBP8 to the cargos is mediated by the serine-rich domain, including three serine residues. Loss of CPBP8 by gene silencing reduced the lysozyme and β-hexosaminidase activity in phagosomes and delayed the degradation of C. perfringens. Repression also resulted in a decrease in the cytopathy against mammalian cells, suggesting that CPBP8 may also be involved in pathogenesis against the mammalian hosts (Furukawa et al., 2012).